Pathway figure: mTOR signaling pathway was regulated by vancomycin in HK-2 cells
Paper: A SILAC-Based Approach Elicits the Proteomic Responses to Vancomycin-Associated Nephrotoxicity in Human Proximal Tubule Epithelial HK-2 Cells. Zhi-Ling Li, et al. Molecules. 2016 Feb;21(2):148. PMC6273696, Figure 30
Possible Homo sapiens genes, matched automatically to the figure's text: INSR, PDK1, TSC1, TSC2, PC, RHEB, MTOR, EIF4B, RHD, ATG13, EIF4E, RPS6, ELF3

Caption: mTOR signaling pathway was regulated by vancomycin in HK-2 cells. HK-2 cells were treated with 50 μg/mL vancomycin for 24 h and the protein samples were subject to quantitative proteomic analysis. Red indicates an up-regulation; green indicates a down-regulation. The intensity of green and red colors indicates the degree of down- or up-regulation. Solid arrow indicates direct interaction and dashed arrow indicates indirect interaction.
